4-(4-(bis(4-fluorophenyl)methyl)piperazin-1-ylbut-2-enyloxy)acetic acid
Cavia porcellus, Comparative Toxicogenomics Database, MeSH C528564

Interactions in context:
- 4-(4-(bis(4-fluorophenyl)methyl)piperazin-1-ylbut-2-enyloxy)acetic acid binds to and results in decreased activity of HRH1 protein (PMID 18298128)
